Negative regulation of the AIM2 inflammasome by Ifi202 (Mouse)
GO-CAM causal activity model. Organism: Mus musculus.

Activities in causal order:
1. molecular adaptor activity, enabled by MGI:1347080 [PMID 23850291]
   input: Aim2 [PMID 23850291]
   part of: negative regulation of AIM2 inflammasome complex assembly [PMID 23850291]
   directly negatively regulates (-) step 5 (Aim2 signaling adaptor activity) [PMID 23850291]
2. double-stranded DNA binding, enabled by MGI:1347080 [PMID 23850291]
   part of: negative regulation of AIM2 inflammasome complex assembly [PMID 23850291]
   directly negatively regulates (-) step 3 (Aim2 double-stranded DNA binding) [PMID 23850291]
3. double-stranded DNA binding, enabled by Aim2 [PMID 23567559]
   occurs in: cytoplasm [PMID 23567559]
   part of: AIM2 inflammasome complex assembly [PMID 23567559]
   directly positively regulates (+) step 4 (Aim2 pattern recognition receptor activity) [PMID 23567559]
4. pattern recognition receptor activity, enabled by Aim2 [PMID 23567559]
   occurs in: cytoplasm [PMID 19158679]
   part of: AIM2 inflammasome complex assembly [PMID 23567559]
   directly positively regulates (+) step 5 (Aim2 signaling adaptor activity) [PMID 23567559]
5. signaling adaptor activity, enabled by Aim2 [PMID 26197926]
   input: Pycard [PMID 26197926]
   occurs in: cytoplasm [PMID 19158679]
   part of: AIM2 inflammasome complex assembly [PMID 23567559]

Gene products: Aim2, MGI:1347080, Pycard